Recycling of bile acids and salts
Signed pathway graph from Reactome. Organism: Homo sapiens.

ATP activates or gives rise to (+) bile salts; H2O; choloyl-CoA; AMP; PPi; glycocholate-, taurocholate-, taurochenodeoxycholate-albumin complex; ADP; FABP6; phosphate
glycocholate-, taurocholate, taurochenodeoxycholate-FABP6 complex activates or gives rise to (+) glycocholate-, taurocholate-, taurochenodeoxycholate-albumin complex; ADP; FABP6; phosphate
Glycine activates or gives rise to (+) CoA; bile salts
cholate is released or formed from albumin:bile salt and acid (OATP-A) complex
cholate activates or gives rise to (+) H2O; choloyl-CoA; AMP; PPi
choloyl-CoA activates or gives rise to (+) CoA; bile salts
ABCB11 activates or gives rise to (+) bile salts
ABCC3 activates or gives rise to (+) phosphate
BAAT activates or gives rise to (+) bile salts
SLC27A5 activates or gives rise to (+) PPi
taurocholate is released or formed from SLCO1B3, albumin:cholate bile salt complex
ALB is released or formed from SLCO1A2, SLC10A1, UniProt:Q9Y6L6 SLCO1B1 subunit 1 691 1-691, albumin:bile salt and acid (OATP-A) complex, albumin:bile salt complex, Na+, albumin:cholate bile salt complex
ALB activates or gives rise to (+) glycocholate-, taurocholate-, taurochenodeoxycholate-albumin complex; ADP; FABP6; phosphate
Na+ is released or formed from albumin:bile salt complex, Na+, cholate, FABP6
bile salts and acids complexed with FABP6 is a complex of SLC10A2, Na+, cholate, FABP6
bile salts is released or formed from albumin:bile salt complex, Na+
bile salts activates or gives rise to (+) phosphate; ADP; bile salts

Genes (11): ABCB11, ABCC3, ALB, BAAT, FABP6, SLC10A1, SLC10A2, SLC27A5, SLCO1A2, SLCO1B1, SLCO1B3